Lipoprotein biosynthesis (diacylglyceryl transfer) in Rhodopseudomonas palustris (strain ATCC BAA-98 / CGA009)

Class: Protein modification

Member: Phosphatidylglycerol--prolipoprotein diacylglyceryl transferase, gene lgt (RPA4358), UniProt P60973, EC 2.5.1.145
  L-cysteinyl-[prolipoprotein] + a 1,2-diacyl-sn-glycero-3-phospho-(1'-sn-glycerol) = an S-1,2-diacyl-sn-glyceryl-L-cysteinyl-[prolipoprotein] + sn-glycerol 1-phosphate + H(+) [RHEA:56712]
  Location: Cell inner membrane; Multi-pass membrane protein
  Function: Catalyzes the transfer of the diacylglyceryl group from phosphatidylglycerol to the sulfhydryl group of the N-terminal cysteine of a prolipoprotein, the first step in the formation of mature lipoproteins.
  Evidence for the pathway: by sequence model
